Reaction: 2-amino-4-hydroxy-5-phosphonopentanoate + ATP + L-arginine = L-arginyl-4-hydroxy-5-phosphonopentanoate + H(+) + ADP + phosphate
Mass and charge balanced.
Compounds:
- 2-amino-4-hydroxy-5-phosphonopentanoate (MNXM147370; metacycM:CPD-16794), C5H11NO6P, charge -1, SMILES [NH3+]C(CC(O)CP(=O)([O-])O)C(=O)[O-]
- ATP (MNXM3; chebi:30616), C10H12N5O13P3, charge -4, SMILES NC1=NC=NC2=C1N=CN2[C@@H]1O[C@H](COP(=O)([O-])OP(=O)([O-])OP(=O)([O-])[O-])[C@@H](O)[C@H]1O
- L-arginine (MNXM739527; chebi:32682), C6H15N4O2, charge 1, SMILES NC(=[NH2+])NCCC[C@H]([NH3+])C(=O)[O-]
- L-arginyl-4-hydroxy-5-phosphonopentanoate (MNXM148311; metacycM:CPD-16795), C11H24N5O7P, charge 0, SMILES NC(=[NH2+])NCCC[C@H]([NH3+])C(=O)NC(CC(O)CP(=O)([O-])O)C(=O)[O-]
- H(+) (MNXM1; mnx:PROTON), H, charge 1, SMILES [H+]
- ADP (MNXM40333; chebi:456216), C10H12N5O10P2, charge -3, SMILES NC1=NC=NC2=C1N=CN2[C@@H]1O[C@H](COP(=O)([O-])OP(=O)([O-])[O-])[C@@H](O)[C@H]1O
- phosphate (MNXM9; chebi:43474), HO4P, charge -2, SMILES [H]OP(=O)([O-])[O-]

The same reaction in each source database:
- MetaCyc: ATP + 2-amino-4-hydroxy-5-phosphonopentanoate + L-arginine => ADP + phosphate + L-arginyl-4-hydroxy-5-phosphonopentanoate + H+
- ModelSEED: ATP + L-Arginine + 2-amino-4-hydroxy-5-phosphonopentanoate = ADP + Phosphate + H+ + L-arginyl-4-hydroxy-5-phosphonopentanoate

Names: 2-amino-4-hydroxy-5-phosphonopentanoate-arginine ligase
EC numbers: 6.3.2
Source identifiers: MetaCyc RXN-15552, ModelSEED rxn42168
MetaNetX MNXR119443
